Runx proteins mediate protective immunity against Leishmania donovani infection by promoting CD40 expression on dendritic cells
Runx proteins mediate protective immunity against Leishmania donovani infection by promoting CD40 expression on dendritic cells. Md. Naushad Akhtar, et al. PLoS Pathog. 2020 Dec;16(12):e1009136. PMC7793297, F13

Our results show that the proinflammatory mediators LPS and TNFα, and antileishmanial drug SAG, through PI3K (p85α-p110β)-Akt signaling pathway, induce the binding of Runx1 and Runx3 transcription factors to the CD40 promoter and consequently upregulate CD40 expression on DCs. The CD40 upregulation induced by LPS or TNFα, however, is inhibited by normal LD (i.e., SbSLD; left panel). LD mediates this inhibitory effect by suppressing the PI3K (p85α-p110β)-Akt-Runx pathway through SHP-1. In contrast, SAG-induced CD40 upregulation on DCs remains unaffected by normal LD infection (right panel). This is because SAG, by blocking (directly/indirectly; indicated by dotted lines) LD-induced SHP-1 activation, enables the PI3K (p85α-p110β)-Akt -Runx pathway to upregulate CD40 expression on LD-infected DCs. The upregulated CD40 expression in turn augments type-1 T cell responses that confer protection against LD infection. Unlike normal LD (SbSLD); SbRLD, however, suppresses the PI3K-Akt-Runx pathway-mediated CD40 upregulation on DCs by persistently activating SHP-1 despite SAG treatment. Thus, acting as a critical mediator of CD40 expression in DCs, Runx proteins play a pivotal role in mounting antileishmanial immunity.

Automatic matches of the figure's words to Homo sapiens gene names (unchecked): TNF, CD40, SAG, TLR4, RUNX1, RUNX3, ELL
